Automatic matches of the figure's words to Homo sapiens gene names (unchecked): GABPA, NFE2L2, MAPK1, MAPK3, MAPK11, MAPK12, MAPK13, MAPK14, MAPK8, MAPK9, MAPK10, PIK3CA, PIK3CB, PIK3CD, PIK3CG, PIK3R3, PIK3R4, PIK3R5, PIK3R6, PIK3R1, PIK3R2, CSNK2A1, CSNK2A2, CSNK2B, PRRT2, PRKCA, PRKCB, PRKCD, PRKCE, PRKCG, PRKCH, PRKCI, PRKCQ, PRKCZ, PRKD3, MAF, MAFA, MAFB, MAFF, MAFG, MAFK

Caption: Signaling pathway in Nrf2 activation by HCV infection. Oxidative stress and Ca2+ mobilization induced by HCV infection activate various kinases, resulting in Nrf2 activation.
Paper: Role of the Nrf2-ARE Pathway in Liver Diseases. Sang Mi Shin, et al. Oxid Med Cell Longev. 2013;2013:763257. PMC3665261, F2
Pathway figure: Signaling pathway in Nrf2 activation by HCV infection
